LPS lipid A biosynthesis in Thermosipho africanus (strain TCF52B)

Class: Bacterial outer membrane biogenesis

Member: Bifunctional protein GlmU, gene glmU (THA_395), UniProt B7IFM4, EC 2.7.7.23, 2.3.1.157
  alpha-D-glucosamine 1-phosphate + acetyl-CoA = N-acetyl-alpha-D-glucosamine 1-phosphate + CoA + H(+) [RHEA:13725]
  N-acetyl-alpha-D-glucosamine 1-phosphate + UTP + H(+) = UDP-N-acetyl-alpha-D-glucosamine + diphosphate [RHEA:13509]
  Cofactors: Mg(2+)
  Location: Cytoplasm
  Evidence for the pathway: by sequence model
